1-(2-(diphenylmethoxy)ethyl)-4-(3-phenyl-2-propenyl)piperazine
Mus musculus, Comparative Toxicogenomics Database, MeSH C039737

Interactions in context:
- ADRA1B gene results in increased susceptibility to 1-(2-(diphenylmethoxy)ethyl)-4-(3-phenyl-2-propenyl)piperazine (PMID 14556232)
